TF Binding: TF co-factor binding;TF Gene Candidate;TF PPI
Organism: Homo sapiens
Source: Lambert2018, tfcat annot

Members (24):
- EID2, HDAC7, HES6, HOXD12, MDM4, MED14, MED23, MLLT6, NCOA1, NRIP3, PABPN1, PAXIP1, PBX4, PQBP1, SIN3A, SKI, SMAD7, TADA3, TLE4, TSC2, VAX1, ZIK1, ZMYM2, ZNF106